MNXR166212: DNA nucleotidylexotransferase

Reaction: diphosphate + DNA(n+1) = DNA(n) + a 2'-deoxyribonucleoside 5'-triphosphate
Not balanced or not checked.
Compounds:
- diphosphate (MNXM11; chebi:33019), HO7P2, charge -3, SMILES [H]OP(=O)([O-])OP(=O)([O-])[O-]
- DNA(n+1) (MNXM1560834; rheaP:17340)
- DNA(n) (MNXM1560833; rheaP:17339)
- a 2'-deoxyribonucleoside 5'-triphosphate (MNXM96330; chebi:61560), C5H8O12P3*, charge -4, SMILES [*][C@H]1C[C@H](O)[C@@H](COP(=O)([O-])OP(=O)([O-])OP(=O)([O-])[O-])O1
EC numbers: 2.7.7.31 (DNA nucleotidylexotransferase); 2.7.7.49 (RNA-directed DNA polymerase); 2.7.7.7 (DNA-directed DNA polymerase)

The same reaction in each source database:
- Rhea 22508: DNA(n) + a 2'-deoxyribonucleoside 5'-triphosphate = DNA(n+1) + diphosphate
